EC 1.13.11.27: 4-hydroxyphenylpyruvate dioxygenase (BRENDA) (part 8 of 9)
Reaction: 4-hydroxyphenylpyruvate + O2 = homogentisate + CO2

Variants (continued):
- N245S (site-directed mutagenesis, the mutant enzyme produces 3.4% homogentisate and 6.6% 4-hydroxyphenylacetate, and 90% quinolacetate, which differs from the wild-type activity); Streptomyces avermitilis [Shah 2013]
- N245S (site-directed mutagenesis, the mutant produces quinolacetic acid as reaction product); Streptomyces avermitilis [Moran 2014]
- N261D (site-directed mutagenesis, during the reaction mechanism, the last 1,2 rearrangement is blocked in S246A HPPD mutant, so that an arene oxide-derived intermediate is released as an alternative product, the mutant shows increased Km and reduced kcat for 4-hydroxyphenylpyruvate compared to the wild-type enzyme); Arabidopsis thaliana [Raspail 2011]
- N275D (site-directed mutagenesis); Daucus carota [Raspail 2011]
- N282A (residue is involved in substrate binding); Arabidopsis thaliana [Lin 2019b]
- N363A (about 20% of wild-type activity); Homo sapiens [Huang 2021]
- N363D (about 6% of wild-type activity); Homo sapiens [Huang 2021]
- N363Q (about 7% of wild-type activity); Homo sapiens [Huang 2021]
- N423A (residue is involved in substrate binding); Arabidopsis thaliana [Lin 2019b]
- P11A 30% increase in catalytic efficiency; Homo sapiens [Feng 2020]
- P214T (1.6% of wild-type activity); Streptomyces avermitilis [Gunsior 2004]
- P214T (site-directed mutagenesis, during hte reaction mechanism, the last 1,2 rearrangement is blocked in S246A HPPD mutant, so that an arene oxide-derived intermediate is released as an alternative product); Pseudomonas fluorescens [Raspail 2011]
- P214T/F337I/F341Y (inactive); Streptomyces avermitilis [Gunsior 2004]
- P214T/N216I (inactive); Streptomyces avermitilis [Gunsior 2004]
- P214T/N216I/F337I (inactive); Streptomyces avermitilis [Gunsior 2004]
- P214T/N216I/F337I/F341Y (inactive); Streptomyces avermitilis [Gunsior 2004]
- P214T/N216I/F341Y (inactive); Streptomyces avermitilis [Gunsior 2004]
- P243T (site-directed mutagenesis, the mutant enzyme produces 13% homogentisate, 8.7% 4-hydroxyphenylacetate, and 78% quinolacetate, which differs from the wild-type activity); Streptomyces avermitilis [Shah 2011]
- P243T (site-directed mutagenesis, the mutant enzyme produces 8.4% homogentisate, 46.5% 4-hydroxyphenylacetate, and 45% quinolacetate, which differs from the wild-type activity); Streptomyces avermitilis [Shah 2013]
- P315R/R328A/L347M (mutations induce an 8fold increase in the value of k4 in respect of mesotrione); Arabidopsis thaliana [Hawkes 2019]
- Q251E (almost complete loss of activity); Homo sapiens [Huang 2021]
- Q265E (about 5% of wild-type activity); Homo sapiens [Huang 2021]
- Q272E (site-directed mutagenesis, the mutant shows increased Km and reduced kcat for 4-hydroxyphenylpyruvate compared to the wild-type enzyme); Arabidopsis thaliana [Raspail 2011]
- Q286E (site-directed mutagenesis); Daucus carota [Raspail 2011]
- Q286E (site-directed mutagenesis, the mutant shows increased Km and reduced kcat for 4-hydroxyphenylpyruvate compared to the wild-type enzyme); Arabidopsis thaliana [Raspail 2011]
- Q293A (residue is involved in substrate binding); Arabidopsis thaliana [Lin 2019b]
- Q300E (site-directed mutagenesis); Daucus carota [Raspail 2011]
- Q307A (residue is involved in substrate binding); Arabidopsis thaliana [Lin 2019b]
- Q334A (relative activity and substrate-binding affinity are preserved); Homo sapiens [Huang 2021]
- Q334A/N363D (about 5% of wild-type activity); Homo sapiens [Huang 2021]
- Q334A/N363Q (about 3% of wild-type activity); Homo sapiens [Huang 2021]
- Q334N (about 3% of wild-type activity); Homo sapiens [Huang 2021]
- Q334N/N363Q (about 2% of wild-type activity); Homo sapiens [Huang 2021]
- Q358E (site-directed mutagenesis, the mutant shows increased Km and reduced kcat for 4-hydroxyphenylpyruvate compared to the wild-type enzyme); Arabidopsis thaliana [Raspail 2011]
- Q372E (site-directed mutagenesis); Daucus carota [Raspail 2011]
- Q375N (site-directed mutagenesis, the mutant shows that a solvent accessible channel opens to the putative substrate binding site, suggesting this is responsible for the complete loss of activity, modeling, overview. Inactive mutant); Homo sapiens [Lin 2013]
- Q375N/R378K (site-directed mutagenesis, inactive mutant); Homo sapiens [Lin 2013]
- R378K (site-directed mutagenesis, the mutant shows 5% remaining activity compared to the wild-type enzyme); Homo sapiens [Lin 2013]
- S230A (site-directed mutagenesis, the mutant enzyme produces 11.6% homogentisate, 30.6% 4-hydroxyphenylacetate, and 57.8% quinolacetate, which differs from the wild-type activity); Streptomyces avermitilis [Shah 2011]
- S230A (site-directed mutagenesis, the mutant enzyme produces 7% homogentisate, 57% 4-hydroxyphenylacetate, and 36% quinolacetate, which differs from the wild-type activity); Streptomyces avermitilis [Shah 2013]
- S246A (site-directed mutagenesis, during the reaction mechanism, the last 1,2 rearrangement is blocked in S246A HPPD mutant, so that an arene oxide-derived intermediate is released as an alternative product, the mutant shows increased Km and reduced kcat for 4-hydroxyphenylpyruvate compared to the wild-type enzyme); Arabidopsis thaliana [Raspail 2011]
- S260A (site-directed mutagenesis); Daucus carota [Raspail 2011]
- S267A (residue is involved in substrate binding); Arabidopsis thaliana [Lin 2019b]
- synthesis (recombinant Escherichia coli expression HppD can produce pyomelanin at levels up to 315.5 mg/l (13.1 mg/l/h) in 24 h. Highest pyomelanin production is achieved when L-tyrosine and 0.5mM Cu2+ are supplemented into LB medium); Ralstonia pickettii [Seo 2020]
- upon removal of the 12 N-terminal residues, the kcat/Km decreases 8fold compared to wild-type. The wild-type level of activity is retained in a mutant missing the 17 N-terminal residues, with a kcat/Km 11fold higher than that of the mutant lacking 12 N-terminal residues, however, the structural stability of this mutant is lower than that of wild type; Homo sapiens [Feng 2020]
- V218I/A327R/I340E/L359M (about 165% of wild-type activity); Avena sativa [Hawkes 2019]
- V218I/A327R/I340E/L359M/G411A (about 6% of wild-type activity); Avena sativa [Hawkes 2019]
- V218I/A327R/L359M (about 80% of wild-type activity); Avena sativa [Hawkes 2019]
- V218L/A327R/I340E/L359M (about 170% of wild-type activity); Avena sativa [Hawkes 2019]

Subunits:
- conditions which are known to accelerate nonenzymic deamination of proteins cause interconversion of multiple molecular forms; Gallus gallus [Wada 1975]
- enzyme structure comparisons, structure homology modeling, overview; Pseudomonas fluorescens [Wojcik 2014]
- five residues of the N-terminus in recombinant 4-HPPD are TTYSD; Homo sapiens [Lin 2013]
- the multiple enzyme forms are not interconvertible by oxidation, reduction, pyridine inactivation, metal chelator treatment, or treatment with neuraminidase; Homo sapiens [Rundgren 1977a]
- x * 44000, SDS-PAGE and deduced from gene sequence; Rattus norvegicus [Neve 2003]
- x * 48000, SDS-PAGE; Daucus carota [Garcia 2000]
- x * 48000, recombinant His-tagged enzyme, SDS-PAGE; Arabidopsis thaliana [Rocaboy-Faquet 2014]
- x * 48094, calculation from nucleotide sequence; Daucus carota [Garcia 1997]
- dimer (2 * 43000, SDS-PAGE); Homo sapiens [Lindstedt 1987a, Lindblad 1977]
- dimer (2 * 44000, nonidentical subunits, SDS-PAGE); Sus scrofa [Buckthal 1987, Roche 1982]
- dimer (2 * 49000, SDS-PAGE); Gallus gallus [Fellmann 1987, Wada 1975]
- dimer (crystallization data); Zea mays, Arabidopsis thaliana [Fritze 2004]
- dimer (weakly associated, crystallization data); Streptomyces avermitilis [Brownlee 2004]
- homodimer (2 * 45000, SDS-PAGE); Homo sapiens [Lin 2013]
- homodimer (crystallization data); Arabidopsis thaliana [Yang 2004]
- homotrimer; Pseudomonas fluorescens [Molchanov 2009]
- monomer (1 * 41000, SDS-PAGE, 1 * 38800, calculated from sequence); Sphingobium sp. [Liu 2020]
- tetramer (4 * 36000, SDS-PAGE); Pseudomonas sp. [Lindstedt 1987b, Lindstedt 1977]

Molecular weight:
- 100000 Da (non-denaturing PAGE); Arabidopsis sp. [Garcia 1999]
- 150000 Da (high-speed equilibrium sedimentation); Pseudomonas sp. [Lindstedt 1987b, Lindstedt 1977]
- 36000 Da (4 * 36000, SDS-PAGE); Pseudomonas sp. [Lindstedt 1987b, Lindstedt 1977]
- 40000 Da (gel filtration); Sphingobium sp. [Liu 2020]
- 40000 Da (in transgenic Glycine max (cv. Jack), SDS-PAGE); Pseudomonas fluorescens [Dufourmantel 2007]
- 40000 Da (in transgenic Nicotiana tabacum (cv. PBD6), Western blot); Pseudomonas fluorescens [Dufourmantel 2007]
- 43000 Da (2 * 43000, SDS-PAGE); Homo sapiens [Lindstedt 1987a, Lindblad 1977]
- 44000 Da (2 * 44000, nonidentical subunits, SDS-PAGE); Sus scrofa [Buckthal 1987, Roche 1982]
- 44000 Da (x * 44000, SDS-PAGE and deduced from gene sequence); Rattus norvegicus [Neve 2003]
- 45000 Da (2 * 45000, SDS-PAGE); Homo sapiens [Lin 2013]
- 48000 Da (x * 48000, SDS-PAGE); Daucus carota [Garcia 2000]
- 48094 Da (x * 48094, calculation from nucleotide sequence); Daucus carota [Garcia 1997]
- 48650 Da; Arabidopsis thaliana [Purpero 2006]
- 49000 Da (2 * 49000, SDS-PAGE); Gallus gallus [Fellmann 1987, Wada 1975]
- 50000-54000 Da (gel filtration); Sus scrofa [Roche 1982]
- 52540 Da (predicted molecular mass); Salvia miltiorrhiza [Xiao 2009]
- 63000-67000 Da (enzyme forms 1, 2, and 3, gel filtration); Homo sapiens [Rundgren 1977a]
- 66000 Da (gel filtration); Homo sapiens [Lindblad 1977]
- 85000 Da (gel filtration); Sus scrofa [Abbott 1974]
- 87000 Da (equilibrium sedimentation); Homo sapiens [Lindstedt 1987a, Lindblad 1977]
- 89000 Da (equilibrium ultracentrifugation); Sus scrofa [Roche 1982]
- 89000 Da (method not mentioned); Sus scrofa [Buckthal 1987]
- 97000 Da (equilibrium sedimentation); Gallus gallus [Fellmann 1987, Wada 1975]

pH optimum:
- 4 (two pH optima are observed at 50°C: pH 4.0 (close to native conditions, narrow maximum) and pH 7.0 (broad maximum)); Picrophilus torridus [Frick 2014]
- 4.5 (and a second optimum at pH 7.8); Homo sapiens [Lindstedt 1987a, Lindblad 1977]
- 4.6 (and a second optimum at pH 7.4, enzyme form 3); Homo sapiens [Rundgren 1977a]
- 5.1 (and a second optimum at pH 7.4, enzyme form 1 and 2); Homo sapiens [Rundgren 1977a]
- 6-7.5; Pseudomonas sp. [Lindstedt 1977]
- 6.5; Arabidopsis sp. [Garcia 1999]
- 6.5 (assay at); Homo sapiens [Lin 2013]
- 7 (assay at); Streptomyces avermitilis, Homo sapiens, Arabidopsis thaliana [Shah 2011, Shah 2013, Xu 2014, Xu 2015, Wang 2015a, Wang 2016, Wang 2015b]
- 7 (two pH optima are observed at 50°C: pH 4.0 (close to native conditions, narrow maximum) and pH 7.0 (broad maximum)); Picrophilus torridus [Frick 2014]
- 7.3; Zea mays [Barta 1996]
- 7.4 (and a second optimum at pH 5.1 for enzyme form 1 and 2, and at pH 4.6 for enzyme form 3); Homo sapiens [Rundgren 1977a]
- 7.5; Pseudomonas sp., Rattus norvegicus [Lindstedt 1982a, Fellman 1972]
- 7.6 (assay at); Arabidopsis thaliana [Rocaboy-Faquet 2014]
- 7.8 (and a second optimum at pH 4.5); Homo sapiens [Lindstedt 1987a, Lindblad 1977]

pH range:
- 5-7 (reaction rate is constant between pH 5 and pH 7); Sus scrofa [Buckthal 1987]
- 5.5-7.7 (pH 5.5: about 50% of maximal activity, pH 7.7: about 55% of maximal activity); Arabidopsis sp. [Garcia 1999]
- 6-9.5 (pH 6.0: about 55% of maximal activity, pH 9.5: about 50% of maximal activity); Pseudomonas sp. [Lindstedt 1982a]

Temperature optimum:
- 25 °C (assay at); Streptomyces avermitilis [Shah 2011, Shah 2013]
- 30 °C (assay at); Arabidopsis thaliana, Pseudomonas fluorescens, Daucus carota, Streptomyces avermitilis, Homo sapiens [Raspail 2011, Xu 2014, Xu 2015, Wang 2015a, Wang 2016, Wang 2015b]
- 37 °C (assay at); Homo sapiens, Arabidopsis thaliana [Lin 2013, Rocaboy-Faquet 2014]
- 50 °C (maximal activity when assayed at pH 4.0 or 7.0); Picrophilus torridus [Frick 2014]

Temperature range:
- enzymatic rate increases approximately 5fold for every 10°C increase, Km-value is the same at 25°C and at 38°C; Sus scrofa [Buckthal 1987, Roche 1982]
- 30-70 °C (30°C: about 65% of maximal activity, 70°C: about 30% of maximal activity, assayed at pH 7.0); Picrophilus torridus [Frick 2014]
- 40-60 °C (40°C: about 55% of maximal activity, 60°C: about 40% of maximal activity, assayed at pH 4.0); Picrophilus torridus [Frick 2014]

pI:
- 6.84 (predicted); Salvia miltiorrhiza [Xiao 2009]

pH stability:
- 2.5-10 (37°C, 30 min, in presence of Fe2+, stable); Homo sapiens [Lindblad 1977]
- 5.5-8 (37°C, 15 min, stable); Pseudomonas sp. [Lindstedt 1982a]
- 7.5 (37°C, 7.5 min, stable); Pseudomonas sp. [Lindstedt 1982b]

Thermal stability:
- -20 °C (enzyme activity is stable for a few weeks.); Arabidopsis thaliana [Lederer 2005]
- 37 °C (pH 5.5-8, 15 min, stable); Pseudomonas sp. [Lindstedt 1982a]
- 37 °C (pH 7.5, 0.64 M Tris-HCl, stable for 7.5 min); Pseudomonas sp. [Lindstedt 1982b]
- 40 °C (pH 4.0, half-life: 1.5 h); Picrophilus torridus [Frick 2014]
- 52.6 °C (melting temperature, wild-type); Homo sapiens [Huang 2021]
- 54.3 °C (melting temperature, wild-type in presence of Fe2+); Homo sapiens [Huang 2021]
- 77 °C (strong conformational changes are observed at 77°C, indicating melting of the protein); Picrophilus torridus [Frick 2014]

Stability:
- long-term storage of concentrated solutions in presence of air leads to polymerization; Sus scrofa [Buckthal 1987]
- regeneration of time-dependent inactivated 4-hydroxyphenylpyruvate dioxygenase by incubation with ascorbic acid and/or Fe2+ salts is not successful; Arabidopsis thaliana [Lederer 2005]
- stable to freezing and thawing; Sus scrofa [Roche 1982]
- the enzyme is stable for several hours at room temperature, indefinitely at 4°C; Arabidopsis thaliana [Purpero 2006]

Storage:
- -20°C, concentrated enzyme solution, 1.0 mg/ml, stable for 6 months or more; Sus scrofa [Buckthal 1987]
- -20°C, concentrated solution, 1 mg/ml, pH 6.0, stable for 6 months or more; Sus scrofa [Roche 1982]
- -20°C, on long-term storage the enzyme forms polymers, reversal by thiols; Sus scrofa [Roche 1982]
- -60°C, 0.2 M NaCl solution buffered with 10 mM potassium phosphate, pH 6.7, stable for several months; Pseudomonas sp. [Lindstedt 1977]
- -60°C, pH 7.5, 3 months, 20% loss of activity when enzyme concentration is 0.5 g/L in Tris/HCl buffer, no loss of activity after 4 years when enzyme concentration is 5 g/l; Homo sapiens [Lindblad 1977]
- -60°C, stable for several months; Homo sapiens, Pseudomonas sp. [Lindstedt 1987a, Lindstedt 1987b]
- 4°C, 10 mM sodium acetate buffer, pH 6.0, little loss of activity after 2 months; Sus scrofa [Buckthal 1987]
- 4°C, dilute solutions, 0.1 mg/ml, 100 mM sodium acetate buffer, PH 6.0, stable for up to 2 months; Sus scrofa [Roche 1982]
- storage at room temperature results in residual enzyme activities of ca. 60-80% after 16 h or 40-50% after 30 h.; Arabidopsis thaliana [Lederer 2005]

Oxidation stability:
- routinely stored in presence of O2; Sus scrofa [Roche 1982]

Crystal structure:
- a ligand-mediated conformational switch in helix H11 mediates rapid substrate access followed by active site closing and efficient product release through H11 opening. In mutant HPPD, large differences in H11 gating are found with correlation to experimentally measured herbicide tolerance; Zea mays, Arabidopsis thaliana [Schindler 2019]
- comparison of Arabidopsis thaiana and human enzyme. In human, the carboxyl group of substrate 4-hydroxyphenylpyruvate interacts by a H-bond network formed by Gln334, metal-binding ligand Glu349, and Asn363 in the C-terminal helix. The 4-hydroxyl group of the substrate interacts with Gln251 and Gln265; Homo sapiens [Huang 2021]
- crystal structure analysis of HPPD-Fe(II)-acetate complex, PDB ID 1CJX; Pseudomonas fluorescens [Wojcik 2014]
- crystal structure at 2.4 A resolution; Pseudomonas fluorescens [Borowski 2004]
- crystals are grown by sitting-drop vapor diffusion method at 20°C; Picrophilus torridus [Frick 2014]
- Fe(II)-form in complex with inhibitor 2-[2-nitro-4-(trifluoromethyl)benzoyl]-1,3-cyclohexanedione; Streptomyces avermitilis [Brownlee 2004]
- hanging-drop method in 18-25% PEG 4000, 0.2 M ammonium acetate, 0.1 M trisodium citrate, pH 5.6, at room temperature; Pseudomonas sp. [Serre 1999]
- structure in complex with inhibitor 2-benzyl-5-(5-hydroxy-1-methyl-1H-pyrazole-4-carbonyl)-1H-isoindole-1,3(2H)-dione at a resolution of 1.8 A. The two carbonyl groups of 2-benzoylethen-1-ol formed a bidentate chelating interaction with the metal ion, while the isoindoline-1,3-dione moiety formes pronounced pi-pi stacking interactions with Phe381 and Phe424; Arabidopsis thaliana [BRENDA reference 764949]
- structure of HPPD in complex with substrate 4-hydroxyphenylpyruvate at a resolution of 2.80 A. 4-Hydroxyphenylpyruvate takes keto rather than enol form inside the HPPD active pocket. Residues Phe424, Asn423, Glu394, Gln307, Asn282, and Ser267 play important roles in substrate binding and catalytic cycle. Residue Gln293 undergoes a rotation upon the HPPA binding and forms H-bond network of Ser267-Asn282-Gln307-Gln293, resulting in the transformation of HPPD from an inactive state to active state; Arabidopsis thaliana [Lin 2019b]
- structures in complex with inhibitors nitisinone, sulcotrione and mesotrione. A conformational change of Phe428 is found at the C-terminal alpha-helix in the inhibitor-bound structures and the inhibition kinetics of drugs are related to steric hindrance of Phe428; Arabidopsis thaliana [Lin 2019a]
- substrate-free form; Zea mays, Arabidopsis thaliana [Fritze 2004]
- with and without inhibitors 1-(1,1-dimethylethyl)-5-hydroxy-4-(3-(4-(methoxy)phenyl)-2-methyl-4-(methylsulfonyl)benzoyl)pyrazole or [1-tert-butyl-3-(2,4-dichlorophenyl)-5-hydroxy-1H-pyrazol-4-yl][2-chloro-4-(methylsulfonyl)phenyl]methanone; Rattus norvegicus [Yang 2004]
- with and without inhibitors [1-tert-butyl-3-(2,4-dichlorophenyl)-5-hydroxy-1H-pyrazol-4-yl][2-chloro-4-(methylsulfonyl)phenyl]methanone or 1-(1,1-dimethylethyl)-5-hydroxy-4-(3-(4-(methoxy)phenyl)-2-methyl-4-(methylsulfonyl)benzoyl)pyrazole; Arabidopsis thaliana [Yang 2004]

Cloning:
- barley 4-hydroxyphenylpyruvate dioxygenase gene introduced into the plastome of Nicotiana tabacum (tobacco); Hordeum vulgare [Falk 2005]
- DNA and amino acid sequence determination and analysis, human enzyme expression in Escherichia coli; Homo sapiens [Lin 2013]
- expressed in Escherichia coli BL21 DE3; Arabidopsis thaliana [Purpero 2006]
- expressed in Eschrichia coli stains DH5alpha, M15(pRep4) or SG13009; Arabidopsis thaliana [Lederer 2005]
- expressed in Glycine max (cv. Jack); Pseudomonas fluorescens [Dufourmantel 2007]
- expressed in Nicotiana tabacum; Pseudomonas fluorescens [Bally 2011]
- expressed in Nicotiana tabacum (cv. PBD6); Pseudomonas fluorescens [Dufourmantel 2007]
- expression in Escherichia coli; Daucus carota, Streptomyces avermitilis, uncultured soil bacterium, Coptis japonica var. dissecta, Ralstonia pickettii, Homo sapiens, Sphingobium sp. [Garcia 1997, Gunsior 2004, Lee 2008, Liang 2008, Seo 2020, Ndikuryayo 2019, Liu 2020]
- expression of wild-type and mutant enzymes in Escherichia coli strain BL21(DE3); Streptomyces avermitilis [Shah 2011]
- gene HPD, recombinant expression of His-tagged enzyme in Escherichia coli strain BL21(DE3); Arabidopsis thaliana [Wang 2015a, Wang 2016, Wang 2015b]
- gene HPD, recombinant expression of His6-tagged enzyme in Escherichia coli strain BL21(DE3); Homo sapiens [Xu 2014, Xu 2015]
- gene HPD, recombinant expression of N-terminally His6-tagged enzyme in Escherichia coli strain BL21(DE3), subcloning in Escherichia coli strain DH5alpha, determination of protein expression patterns; Arabidopsis thaliana [Rocaboy-Faquet 2014]
- gene MsHPPD, DNA and amio acid sequence determination and analysis, sequence comparisons and phylogenetic analysis, quantitative reverse transcription PCR enzyme expression analysis, promoter sequence of MsHPPD is analyzed. Recombinant overexpression in Arabidopsis thaliana in primary roots, sepals, petals, stigma, filament tubes, pollens, and the ends of seeds, no expression in in the root tip or hypocotyls; Medicago sativa [Jiang 2017]
- overexpressed in Escherichia coli; Arabidopsis thaliana [Dayan 2009]
- overexpression of Arabidopsis thaliana p-hydroxyphenylpyruvate dioxygenase and Arabidopsis thaliana homogentisate phytyltransferase in Solanum tuberosum. Over-expression of At-HPPD results in a maximum 266% increase in alpha-tocopherol, and over-expression of At-HPT yields a 106% increase. Tubers from transgenic plants accumulate approximately 10fold and 100fold less a-tocopherol than leaves or seeds, respectively; Arabidopsis thaliana [Crowell 2008]
- overproduction of the recombinant enzyme in Escherichia coli JM105, overexpression of the complete coding sequence in transgenic Nicotiana tabacum using Agrobacterium tumefaciens transformation; Arabidopsis sp. [Garcia 1999]
- recombinant expression in Glycine max seeds. The AvHPPD-03 isozyme has an inherent reduced binding affinity for mesotrione, a herbicide that inhibits the wild-type soybean HPPD enzyme. Expression of avhppd-03 in soybean plants confers a mesotrione-tolerant phenotype, determination of tocopherols contents, overview; Avena sativa [Kramer 2014]
- recombinant expression of wild-type and mutant enzymes; Streptomyces avermitilis [Shah 2013]
- vaccinia virus-based expression in human AMA cells and expression in Escherichia coli; Homo sapiens [Aarenstrup 2002]

References:
[Buckthal 1987] Buckthal, D.J.; Roche, P.A.; Moorehead, T.J.; Forbes, B.J.R.; Hamilton, G.A. 4-Hydroxyphenylpyruvate dioxygenase from pig liver (1987), Methods Enzymol., 142, 132-138.
[Lindstedt 1987a] Lindstedt, S.; Odelhoeg, B. 4-Hydroxyphenylpyruvate dioxygenase from human liver (1987), Methods Enzymol., 142, 139-142.
[Lindstedt 1987b] Lindstedt, S.; Odelhoeg, B. 4-Hydroxyphenylpyruvate dioxygenase from Pseudomonas (1987), Methods Enzymol., 142, 143-148.
[Fellmann 1987] Fellmann, J.H. 4-Hydroxyphenylpyruvate dioxygenase from avian liver (1987), Methods Enzymol., 142, 148-154.
[Lindstedt 1982a] Lindstedt, S.; Rundgren, M. Blue color, metal content, and substrate binding in 4-hydroxyphenylpyruvate dioxygenase from Pseudomonas sp. strain P. J. 874 (1982), J. Biol. Chem., 257, 11922-11931.
[Lindstedt 1982b] Lindstedt, S.; Rundgren, M. Inhibition of 4-hydroxyphenylpyruvate dioxygenase from Pseudomonas sp. strain P.J. 874 the enol tautomer of the substrate (1982), Biochim. Biophys. Acta, 704, 66-74.
[Roche 1982] Roche, P.A.; Moorehead, T.J.; Hamilton, G.A. Purification and properties of hog liver 4-hydroxyphenylpyruvate dioxygenase (1982), Arch. Biochem. Biophys., 216, 62-73.
[Lindblad 1977] Lindblad, B.; Lindstedt, G.; Lindstedt, S.; Rundgren, M. Purification and some properties of human 4-hydroxyphenylpyruvate dioxygenase (I) (1977), J. Biol. Chem., 252, 5073-5084.
[Rundgren 1977a] Rundgren, M. Multiple forms of human 4-hydroxyphenylpyruvate dioxygenase (II) (1977), J. Biol. Chem., 252, 5085-5093.
[Lindstedt 1977] Lindstedt, S.; Odelhoeg, B.; Rundgren, M. Purification and some properties of 4-hydroxyphenylpyruvate dioxygenase from Pseudomonas sp. P. J. 874 (1977), Biochemistry, 16, 3369-3377.
[Wada 1975] Wada, G.H.; Fellman, J.H.; Fujita, T.S.; Roth, E.S. Purification and properties of avian liver p-hydroxyphenylpyruvate hydroxylase (1975), J. Biol. Chem., 250, 6720-6726.
[Garcia 1997] Garcia, I.; Rodgers, M.; Lenne, C.; Rolland, A.; Sailland, A.; Matringe, M. Subcellular localization and purification of a p-hydroxyphenylpyruvate dioxygenase from cultured carrot cells and characterization of the corresponding cDNA (1997), Biochem. J., 325, 761-769.
[Abbott 1974] Abbott, M.T.; Udenfriend, S. alpha-Ketoglutarate-coupled dioxygenases (1974), Mol. Mech. Oxygen Activ. (Hayaishi, O., ed.) Academic Press, New York, , 167-214.
[Fellman 1972] Fellman, J.H.; Fujita, T.S.; Roth, E.S. Assay, properties and tissue distribution of p-hydroxyphenylpyruvate hydroxylase (1972), Biochim. Biophys. Acta, 284, 90-100.
[Barta 1996] Barta, I.C.; Boeger, P. Purification and characterization of 4-hydroxyphenylpyruvate dioxygenase from maize (1996), Pestic. Sci., 48, 109-116.
[Aarenstrup 2002] Aarenstrup, L.; Falch, A.M.; Jakobsen, K.K.; Neve, S.; Henriksen, L.L.; Tommerup, N.; Leffers, H.; Kristiansen, K. Expression and post-translational modification of human 4-hydroxy-phenylpyruvate dioxygenase (2002), Cell Biol. Int., 26, 615-625.
[Serre 1999] Serre, L.; Sailland, A.; Sy, D.; Boudec, P.; Rolland, A.; Pebay-Peyroula, E.; Cohen-Addad, C. Crystal structure of Pseudomonas fluorescens 4-hydroxyphenylpyruvate dioxygenase: an enzyme involved in the tyrosine degradation pathway (1999), Structure Fold. Des., 7, 977-988.
[Garcia 2000] Garcia, I.; Job, D.; Matringe, M. Inhibition of p-hydroxyphenylpyruvate dioxygenase by the diketonitrile of isoxaflutole: A case of half-site reactivity (2000), Biochemistry, 39, 7501-7507.
[Garcia 1999] Garcia, I.; Rodgers, M.; Pepin, R.; Hsieh, T.F.; Matringe, M. Characterization and subcellular compartmentation of recombinant 4-hydroxyphenylpyruvate dioxygenase from Arabidopsis in transgenic tobacco (1999), Plant Physiol., 119, 1507-1516.
[Yang 2004] Yang, C.; Pflugrath, J.W.; Camper, D.L.; Foster, M.L.; Pernich, D.J.; Walsh, T.A. Structural basis for herbicidal inhibitor selectivity revealed by comparison of crystal structures of plant and mammalian 4-hydroxyphenylpyruvate dioxygenases (2004), Biochemistry, 43, 10414-10423.
[Borowski 2004] Borowski, T.; Bassan, A.; Siegbahn, P.E. 4-Hydroxyphenylpyruvate dioxygenase: a hybrid density functional study of the catalytic reaction mechanism (2004), Biochemistry, 43, 12331-12342.
[Brownlee 2004] Brownlee, J.M.; Johnson-Winters, K.; Harrison, D.H.; Moran, G.R. Structure of the ferrous form of (4-hydroxyphenyl)pyruvate dioxygenase from Streptomyces avermitilis in complex with the therapeutic herbicide, NTBC (2004), Biochemistry, 43, 6370-6377.
[Gunsior 2004] Gunsior, M.; Ravel, J.; Challis, G.L.; Townsend, C.A. Engineering p-hydroxyphenylpyruvate dioxygenase to a p-hydroxymandelate synthase and Evidence for the proposed benzene oxide intermediate in homogentisate formation (2004), Biochemistry, 43, 663-674.
[Neve 2003] Neve, S.; Aarenstrup, L.; Tornehave, D.; Rahbek-Nielsen, H.; Corydon, T.J.; Roepstorff, P.; Kristiansen, K. Tissue distribution, intracellular localization and proteolytic processing of rat 4-hydroxyphenylpyruvate dioxygenase (2003), Cell Biol. Int., 27, 611-624.
[Fritze 2004] Fritze, I.M.; Linden, L.; Freigang, J.; Auerbach, G.; Huber, R.; Steinbacher, S. The crystal structures of Zea mays and Arabidopsis 4-hydroxyphenylpyruvate dioxygenase (2004), Plant Physiol., 134, 1388-1400.
[Purpero 2006] Purpero, V.M.; Moran, G.R. Catalytic, noncatalytic, and inhibitory phenomena: kinetic analysis of (4-hydroxyphenyl)pyruvate dioxygenase from Arabidopsis thaliana (2006), Biochemistry, 45, 6044-6055.
[Falk 2005] Falk, J.; Brosch, M.; Schaefer, A.; Braun, S.; Krupinska, K. Characterization of transplastomic tobacco plants with a plastid localized barley 4-hydroxyphenylpyruvate dioxygenase (2005), J. Plant Physiol., 162, 738-742.
[Dufourmantel 2007] Dufourmantel, N.; Dubald, M.; Matringe, M.; Canard, H.; Garcon, F.; Job, C.; Kay, E.; Wisniewski, J.P.; Ferullo, J.M.; Pelissier, B.; Sailland, A.; Tissot, G. Generation and characterization of soybean and marker-free tobacco plastid transformants over-expressing a bacterial 4-hydroxyphenylpyruvate dioxygenase which provides strong herbicide tolerance (2007), Plant Biotechnol. J., 5, 118-133.
[Lederer 2005] Lederer, B.; Boeger, P. Recombinant p-hydroxyphenylpyruvate dioxygenase of high activity (2005), Z. Naturforsch. C, 60, 549-556.
[Lee 2008] Lee, C.M.; Yeo, Y.S.; Lee, J.H.; Kim, S.J.; Kim, J.B.; Han, N.S.; Koo, B.S.; Yoon, S.H. Identification of a novel 4-hydroxyphenylpyruvate dioxygenase from the soil metagenome (2008), Biochem. Biophys. Res. Commun., 370, 322-326.
[Crowell 2008] Crowell, E.F.; McGrath, J.M.; Douches, D.S. Accumulation of vitamin E in potato (Solanum tuberosum) tubers (2008), Transgenic Res., 17, 205-217.
[Molchanov 2009] Molchanov, S.; Gryff-Keller, A. Inhibition of 4-hydroxyphenylpyruvate dioxygenase by 2-[2-nitro-4-(trifluoromethyl)benzoyl]-1,3-cyclohexanedione (2009), Acta Biochim. Pol., 56, 447-454.
[Liang 2008] Liang, Y.; Minami, H.; Sato, F. Isolation of herbicide-resistant 4-hydroxyphenylpyruvate dioxygenase from cultured Coptis japonica cells (2008), Biosci. Biotechnol. Biochem., 72, 3059-3062.
[Dayan 2009] Dayan, F.E.; Singh, N.; McCurdy, C.R.; Godfrey, C.A.; Larsen, L.; Weavers, R.T.; Van Klink, J.W.; Perry, N.B. Beta-triketone inhibitors of plant p-hydroxyphenylpyruvate dioxygenase: modeling and comparative molecular field analysis of their interactions (2009), J. Agric. Food Chem., 57, 5194-5200.
[Xiao 2009] Xiao, Y.; Di, P.; Chen, J.; Liu, Y.; Chen, W.; Zhang, L. Characterization and expression profiling of 4-hydroxyphenylpyruvate dioxygenase gene (Smhppd) from Salvia miltiorrhiza hairy root cultures (2009), Mol. Biol. Rep., 36, 2019-2029.
[Shah 2011] Shah, D.D.; Conrad, J.A.; Heinz, B.; Brownlee, J.M.; Moran, G.R. Evidence for the mechanism of hydroxylation by 4-hydroxyphenylpyruvate dioxygenase and hydroxymandelate synthase from intermediate partitioning in active site variants (2011), Biochemistry, 50, 7694-7704.
[Shah 2013] Shah, D.; Conrad, J.; Moran, G. Intermediate partitioning kinetic isotope effects for the NIH shift of 4-hydroxyphenylpyruvate dioxygenase and the hydroxylation reaction of hydroxymandelate synthase reveal mechanistic complexity (2013), Biochemistry, 52, 6097-6107.
[Raspail 2011] Raspail, C.; Graindorge, M.; Moreau, Y.; Crouzy, S.; Lefebvre, B.; Robin, A.Y.; Dumas, R.; Matringe, M. 4-hydroxyphenylpyruvate dioxygenase catalysis: identification of catalytic residues and production of a hydroxylated intermediate shared with a structurally unrelated enzyme (2011), J. Biol. Chem., 286, 26061-26070.
[Lin 2013] Lin, J.F.; Sheih, Y.L.; Chang, T.C.; Chang, N.Y.; Chang, C.W.; Shen, C.P.; Lee, H.J. The interactions in the carboxyl terminus of human 4-hydroxyphenylpyruvate dioxygenase are critical to mediate the conformation of the final helix and the tail to shield the active site for catalysis (2013), PLoS ONE, 8, e69733.
[Frick 2014] Frick, E.; Spatzal, T.; Gerhardt, S.; Krämer, A.; Einsle, O.; Hüttel, W. Structural and functional characterization of 4-hydroxyphenylpyruvate dioxygenase from the thermoacidophilic archaeon Picrophilus torridus (2014), Extremophiles, 18, 641-651.
[Bally 2011] Bally, J.; Job, C.; Belghazi, M.; Job, D. Metabolic adaptation in transplastomic plants massively accumulating recombinant proteins (2011), PLoS ONE, 6, e25289.
[Rocaboy-Faquet 2014] Rocaboy-Faquet, E.; Noguer, T.; Romdhane, S.; Bertrand, C.; Dayan, F.E.; Barthelmebs, L. Novel bacterial bioassay for a high-throughput screening of 4-hydroxyphenylpyruvate dioxygenase inhibitors (2014), Appl. Microbiol. Biotechnol., 98, 7243-7252 .
[Moran 2014] Moran, G. 4-Hydroxyphenylpyruvate dioxygenase and hydroxymandelate synthase exemplars of the alpha-keto acid dependent oxygenases (2014), Arch. Biochem. Biophys., 544, 58-68 .
[Xu 2014] Xu, Y.L.; Lin, H.Y.; Cao, R.J.; Ming, Z.Z.; Yang, W.C.; Yang, G.F. Pyrazolone-quinazolone hybrids a novel class of human 4-hydroxyphenylpyruvate dioxygenase inhibitors (2014), Bioorg. Med. Chem., 22, 5194-5211 .
[Xu 2015] Xu, Y.L.; Lin, H.Y.; Ruan, X.; Yang, S.G.; Hao, G.F.; Yang, W.C.; Yang, G.F. Synthesis and bioevaluation of pyrazole-benzimidazolone hybrids as novel human 4-hydroxyphenylpyruvate dioxygenase inhibitors (2015), Eur. J. Med. Chem., 92, 427-438 .
[Kramer 2014] Kramer, C.M.; Launis, K.L.; Traber, M.G.; Ward, D.P. Vitamin E levels in soybean (Glycine max (L.) Merr.) expressing a p-hydroxyphenylpyruvate gene from oat (Avena sativa L.) (2014), J. Agric. Food Chem., 62, 3453-3457 .
[Wang 2015a] Wang, D.W.; Lin, H.Y.; Cao, R.J.; Chen, T.; Wu, F.X.; Hao, G.F.; Chen, Q.; Yang, W.C.; Yang, G.F. Synthesis and herbicidal activity of triketone-quinoline hybrids as novel 4-hydroxyphenylpyruvate dioxygenase inhibitors (2015), J. Agric. Food Chem., 63, 5587-5596 .
[Wang 2016] Wang, D.W.; Lin, H.Y.; He, B.; Wu, F.X.; Chen, T.; Chen, Q.; Yang, W.C.; Yang, G.F. An efficient one-pot synthesis of 2-(aryloxyacetyl)cyclohexane-1,3-diones as herbicidal 4-hydroxyphenylpyruvate dioxygenase inhibitors (2016), J. Agric. Food Chem., 64, 8986-8993 .
[Wojcik 2014] Wojcik, A.; Broclawik, E.; Siegbahn, P.E.; Lundberg, M.; Moran, G.; Borowski, T. Role of substrate positioning in the catalytic reaction of 4-hydroxyphenylpyruvate dioxygenase - a QM/MM study (2014), J. Am. Chem. Soc., 136, 14472-14485 .
[Wang 2015b] Wang, D.W.; Lin, H.Y.; Cao, R.J.; Ming, Z.Z.; Chen, T.; Hao, G.F.; Yang, W.C.; Yang, G.F. Design, synthesis and herbicidal activity of novel quinazoline-2,4-diones as 4-hydroxyphenylpyruvate dioxygenase inhibitors (2015), Pest Manag. Sci., 71, 1122-1132 .
[Jiang 2017] Jiang, J.; Chen, Z.; Ban, L.; Wu, Y.; Huang, J.; Chu, J.; Fang, S.; Wang, Z.; Gao, H.; Wang, X. p-Hydroxyphenylpyruvate dioxygenase from Medicago sativa is involved in vitamin E biosynthesis and abscisic acid-mediated seed germination (2017), Sci. Rep., 7, 40625 .
[Seo 2020] Seo, D.; Choi, K. Heterologous production of pyomelanin biopolymer using 4-hydroxyphenylpyruvate dioxygenase isolated from Ralstonia pickettii in Escherichia coli (2020), Biochem. Eng. J., 157, 107548 .
[Huang 2021] Huang, C.W.; Hwang, C.C.; Chang, Y.L.; Liu, J.T.; Wu, S.P.; Huang, K.L.; Huang, W.M.; Lee, H.J. Functional role of residues involved in substrate binding of human 4-hydroxyphenylpyruvate dioxygenase (2021), Biochem. J., 478, 2201-2215 .
[Ndikuryayo 2019] Ndikuryayo, F.; Kang, W.M.; Wu, F.X.; Yang, W.C.; Yang, G.F. Hydrophobicity-oriented drug design (HODD) of new human 4-hydroxyphenylpyruvate dioxygenase inhibitors (2019), Eur. J. Med. Chem., 166, 22-31 .
[Lin 2019a] Lin, H.Y.; Yang, J.F.; Wang, D.W.; Hao, G.F.; Dong, J.Q.; Wang, Y.X.; Yang, W.C.; Wu, J.W.; Zhan, C.G.; Yang, G.F. Molecular insights into the mechanism of 4-hydroxyphenylpyruvate dioxygenase inhibition enzyme kinetics, X-ray crystallography and computational simulations (2019), FEBS J., 286, 975-990 .
[BRENDA reference 764949] BRENDA reference 764949 
[Liu 2020] Liu, B.; Peng, Q.; Sheng, M.; Ni, H.; Xiao, X.; Tao, Q.; He, Q.; He, J. Isolation and characterization of a topramezone-resistant 4-hydroxyphenylpyruvate dioxygenase from Sphingobium sp. TPM-19 (2020), J. Agric. Food Chem., 68, 1022-1029 .
[Feng 2020] Feng, A.N.; Huang, C.W.; Lin, C.H.; Chang, Y.L.; Ni, M.Y.; Lee, H.J. Role of the N-terminus in human 4-hydroxyphenylpyruvate dioxygenase activity (2020), J. Biochem., 167, 315-322 .
[Hawkes 2019] Hawkes, T.R.; Langford, M.P.; Viner, R.; Blain, R.E.; Callaghan, F.M.; Mackay, E.A.; Hogg, B.V.; Singh, S.; Dale, R.P. Characterization of 4-hydroxyphenylpyruvate dioxygenases, inhibition by herbicides and engineering for herbicide tolerance in crops (2019), Pestic. Biochem. Physiol., 156, 9-28 .
[Schindler 2019] Schindler, C.E.M.; Hollenbach, E.; Mietzner, T.; Schleifer, K.J.; Zacharias, M. Free energy calculations elucidate substrate binding, gating mechanism, and tolerance-promoting mutations in herbicide target 4-hydroxyphenylpyruvate dioxygenase (2019), Protein Sci., 28, 1048-1058 .
[Lin 2019b] Lin, H.; Chen, X.; Chen, J.; Wang, D.; Wu, F.; Lin, S.; Zhan, C.; Wu, J.; Yang, W.; Yang, G. Crystal structure of 4-hydroxyphenylpyruvate dioxygenase in complex with substrate reveals a new starting point for herbicide discovery (2019), Research (Wash. D.C.), 2019, 2602414 .